Relations of Homo sapiens DYNAP in Comparative Toxicogenomics Database, through Pathway Commons

DYNAP is affected by benzo[a]pyrene [PMID 27901495]; bisphenol A [PMID 29275510, 31601247, 33476716]; bisphenol F [PMID 31601247]; decabromodiphenyl ether [PMID 24834073]; fulvestrant [PMID 31601247]; valproic acid [PMID 29154799].